Left side:
- pentanoate [valerate]: CHEBI:31011; formula C5H9O2, charge -1; SMILES CCCCC(=O)[O-]
- ATP [ATP(4−)]: CHEBI:30616; formula C10H12N5O13P3, charge -4; SMILES Nc1ncnc2c1ncn2[C@@H]1O[C@H](COP(=O)([O-])OP(=O)([O-])OP(=O)([O-])[O-])[C@@H](O)[C@H]1O
- CoA [coenzyme A(4−)]: CHEBI:57287; formula C21H32N7O16P3S, charge -4; SMILES CC(C)(COP(=O)([O-])OP(=O)([O-])OC[C@H]1O[C@@H](n2cnc3c(N)ncnc32)[C@H](O)[C@@H]1OP(=O)([O-])[O-])[C@@H](O)C(=O)NCCC(=O)NCCS
Right side:
- pentanoyl-CoA [pentanoyl-CoA(4−)]: CHEBI:57389; formula C26H40N7O17P3S, charge -4; SMILES CCCCC(=O)SCCNC(=O)CCNC(=O)[C@H](O)C(C)(C)COP(=O)([O-])OP(=O)([O-])OC[C@H]1O[C@@H](n2cnc3c(N)ncnc32)[C@H](O)[C@@H]1OP(=O)([O-])[O-]
- AMP [adenosine 5'-monophosphate(2−)]: CHEBI:456215; formula C10H12N5O7P, charge -2; SMILES Nc1ncnc2c1ncn2[C@@H]1O[C@H](COP(=O)([O-])[O-])[C@@H](O)[C@H]1O
- diphosphate [diphosphate(3−)]: CHEBI:33019; formula HO7P2, charge -3; SMILES O=P([O-])([O-])OP(=O)([O-])O
Reaction SMILES (left to right): CCCCC(=O)[O-].NC1=NC=NC2=C1N=CN2[C@@H]1O[C@H](COP(=O)([O-])OP(=O)([O-])OP(=O)([O-])[O-])[C@@H](O)[C@H]1O.CC(C)(COP(=O)([O-])OP(=O)([O-])OC[C@H]1O[C@@H](N2C=NC3=C2N=CN=C3N)[C@H](O)[C@@H]1OP(=O)([O-])[O-])[C@@H](O)C(=O)NCCC(=O)NCCS>>CCCCC(=O)SCCNC(=O)CCNC(=O)[C@H](O)C(C)(C)COP(=O)([O-])OP(=O)([O-])OC[C@H]1O[C@@H](N2C=NC3=C2N=CN=C3N)[C@H](O)[C@@H]1OP(=O)([O-])[O-].NC1=NC=NC2=C1N=CN2[C@@H]1O[C@H](COP(=O)([O-])[O-])[C@@H](O)[C@H]1O.O=P([O-])([O-])OP(=O)([O-])O
Status: approved, chemically balanced.

Enzymes curated in Swiss-Prot (4 proteins, 2 organisms):
- Arabidopsis thaliana (Mouse-ear cress): AAE1, Butanoate--CoA ligase AAE1 (F4HUK6; physiological direction left-to-right; experimental; PMID:23300257); AAE2, Isovalerate--CoA ligase AAE2 (Q9SEY5; physiological direction left-to-right; experimental; PMID:23300257)
- Humulus lupulus (European hop): CCL2, Isovalerate--CoA ligase CCL2 (M4IRL4; physiological direction left-to-right; experimental; PMID:23300257); CCL3, Acetate--CoA ligase CCL3 (M4IS88; physiological direction left-to-right; experimental; PMID:23300257)

Literature: PMID:23300257, PMID:11470804

These participants make up RHEA:46168: pentanoate + ATP + CoA = pentanoyl-CoA + AMP + diphosphate
Gene Ontology function: GO:0031955 short-chain fatty acid-CoA ligase activity
Specific form of: a short-chain fatty acid + ATP + CoA = a short-chain fatty acyl-CoA + AMP + diphosphate (RHEA:52860)
